Possible Homo sapiens genes, matched automatically to the figure's text: HMOX1, BDNF, GDNF, NFKB1, NFKB2, REL, RELA, RELB

Caption: The role of resveratrol as an oligoprotective agent; Resveratrol activates the Nrf2/ HO-1 signaling pathway, resulting in a decrease in oxygen free radicals and NFκB inflammatory factor followed by increased GDNF, BDNF and TGF-β resulting in increased oligodendrocyte viability
Paper: The role of resveratrol as a natural modulator in glia activation in experimental models of stroke. Hamed Ghazavi, et al. Avicenna J Phytomed. 2020 Nov-Dec;10(6):557-573. PMC7711292, F5
Pathway figure: Resveratrol as a natural modulator in glia activation in experimental models of stroke
